A series fagopyritols biosynthesis

4 reactions in ModelSEED biochemistry, ordered through shared intermediates.

1. RXN-8438.c (rxn24924): UDP-galactose + D-chiro-Inositol <=> UDP + H+ + O-alpha-D-galactopyranosyl-(1->3)-1D-chiro-inositol. EC 2.4.1.-; dG'0 -0.9 +/- 0.6 kcal/mol (eQuilibrator)
2. RXN-8439.c (rxn24925): O-alpha-D-galactopyranosyl-(1->3)-1D-chiro-inositol + Galactosides <=> O-alpha-D-galactopyranosyl-(1->6)-O-alpha-D-galactopyranosyl-(1->3)-1D-chiro-inositol
3. RXN-8440.c (rxn24926): O-alpha-D-galactopyranosyl-(1->6)-O-alpha-D-galactopyranosyl-(1->3)-1D-chiro-inositol + Galactosides <=> O-alpha-D-galactopyranosyl-(1->6)-O-alpha-D-galactopyranosyl-(1->6)-O-alpha-D-galactopyranosyl-(1->3)-1D-chiro-inositol
4. unnamed reaction (rxn41909): D-chiro-Inositol + UDP-D-galactopyranose <=> UDP + H+ + O-alpha-D-galactopyranosyl-(1->3)-1D-chiro-inositol. dG'0 -1.5 +/- 0.5 kcal/mol (eQuilibrator)

Classes: Cyclitol Degradation; Sugar Derivative Biosynthesis; Sugar Derivative Degradation; Secondary Metabolite Degradation; Degradation/Utilization/Assimilation; Secondary Metabolite Biosynthesis